EC 1.8.3.2: thiol oxidase (BRENDA) (part 3 of 4)
Reaction: 2 R'C(R)SH +

Ang, S.K.; Lu, H. Deciphering structural and functional roles of individual disulfide bonds of the mitochondrial sulfhydryl oxidase Erv1p (2009), J. Biol. Chem., 284, 28754-28761.
Organisms: Saccharomyces cerevisiae
Natural substrates and products: enzyme regulation, overview; protein Mia40 + O2 -> protein Mia40 disulfide + H2O
Substrates and products: Erv1p contains three conserved disulfide bonds arranged in two CXXC motifs and one CX16C motif, the CX16C disulfide plays an important role in stabilizing the folding of Erv1p, both CXXC disulfides are required for Erv1 oxidase activity, but none of the disulfide is essential for FAD binding, overview; protein Mia40 + O2 -> protein Mia40 disulfide + H2O (recombinantly expressed substrate amino acids 284-403, which is the C-terminal domain of Mia40, electron transfer between the shuttle and active site disulfides of Erv1p. Both intersubunit and intermolecular electron transfer can occur, overview)
Cofactors: FAD (dependent on. The three disulfides of the enzyme are not essential for FAD binding)
KM: oxygen consumption kinetic parameters for the WT and Erv1p mutants, overview; 0.018 mM for O2 (25°C, recombinant mutant C159S/C176S, in presence of 10 3.5 mM tris(2-carboxyethyl)phosphine); 0.027 mM for O2 (25°C, recombinant wild-type enzyme, in presence of 3.5 mM tris(2-carboxyethyl)phosphine); 0.057 mM for O2 (25°C, recombinant wild-type enzyme, in presence of 10 mM DTT); 0.062 mM for O2 (25°C, recombinant mutant C30S/C33S, in presence of 10 mM DTT); 0.087 mM for O2 (25°C, recombinant mutant C159S/C176S, in presence of 10 mM DTT)
kcat: 0.7 s-1 for O2 (25°C, recombinant mutant C159S/C176S, in presence of 10 3.5 mM tris(2-carboxyethyl)phosphine); 0.8 s-1 for O2 (25°C, recombinant mutant C159S/C176S, in presence of 10 mM DTT); 1.1 s-1 for O2 (25°C, recombinant wild-type enzyme, in presence of 3.5 mM tris(2-carboxyethyl)phosphine); 1.3 s-1 for O2 (25°C, recombinant wild-type enzyme, in presence of 10 mM DTT); 1.5 s-1 for O2 (25°C, recombinant mutant C30S/C33S, in presence of 10 mM DTT)
kcat/KM: 0.0023 mM-1 s-1 for O2 (25°C, recombinant wild-type enzyme, in presence of 10 mM DTT); 0.0024 mM-1 s-1 for O2 (25°C, recombinant mutant C30S/C33S, in presence of 10 mM DTT); 0.0039 mM-1 s-1 for O2 (25°C, recombinant mutant C159S/C176S, in presence of 10 3.5 mM tris(2-carboxyethyl)phosphine); 0.0041 mM-1 s-1 for O2 (25°C, recombinant wild-type enzyme, in presence of 3.5 mM tris(2-carboxyethyl)phosphine); 0.0093 mM-1 s-1 for O2 (25°C, recombinant mutant C159S/C176S, in presence of 10 mM DTT)
Function: physiological function (Erv1p is a FAD-dependent sulfhydryl oxidase and is an essential component of the redox regulated Mia40/Erv1 import and assembly pathway used by many of the cysteine-containing intermembrane space proteins)
Localisation: mitochondrial intermembrane space
Post-translational modification: flavoprotein
Variants: C130S/C133S (site-directed mutagenesis, the active site mutant shows no or very little activity, and the mutant shows a shifted protein-bound FAD spectrum compared to the wild-type enzyme Erv1p, the active site disulfide is located proximal to the isoalloxazine ring of FADa nd the mutation changes bound-FAD absorption slightly, the mutant is active in presence of DTT, but not with tris(2-carboxyethyl)phosphine); C159S/C176S (site-directed mutagenesis, the mutant shows the same protein-bound FAD spectrum as the wild-type enzyme Erv1p); C30S/C33S (site-directed mutagenesis, the mutant shows the same protein-bound FAD spectrum as the wild-type enzyme Erv1p)
Subunits: Erv1p contains three conserved disulfide bonds arranged in two CXXC motifs and one CX16C motif in the highly conserved central catalytic core. The CX16C disulfide plays an important role in stabilizing the folding of Erv1p, both CXXC disulfides are required for Erv1 oxidase activity, but none of the disulfide is essential for FAD binding, overview
Temperature optimum: 25 °C (assay at)
Cloning: expression of His6-tagged enzyme in Escherichia coli
Purification: recobinant His6-tagged enzyme from Escherichia coli by nickel affinity chromatography and gel filtration
Names used: Erv1p; sulfhydryl oxidase

Hakim, M.; Fass, D. Dimer interface migration in a viral sulfhydryl oxidase (2009), J. Mol. Biol., 391, 758-768.
Organisms: African swine fever virus
Protein: Ba71V-073 (Q65163)
Cofactors: FAD (flavoenzyme)
Post-translational modification: flavoprotein
Variants: yes (a truncated pB119L version lacking 16 residues at the carboxy terminus, i.e. pB119L-DELTAC, is a soluble protein)
Subunits: dimer (the viral enzyme uses an alternate dimerization mode compared to other viral sulfhydryl oxidases, overview. The dimer interface involves helices alpha2 and alpha3); structure determination, comparison, and modelling, overview
Crystal structure: purified unlabeled and selenomethionine-labeled pB119L-DELTAC, the protein crystallizes readily under a wide range of conditions, multiple anomalous dispersion, X-ray diffraction structure determination and analysis at 1.9 A resolution
Purification: pB119L is located in the insoluble fraction, it can be solubilized by addition of arginine, and a truncated version lacking 16 residues at the carboxy terminus is a soluble protein
Names used: the enzyme belongs to the sulfhydryl oxidases of the Erv/ALR family; pB119L; sulfhydryl oxidase

Moubasher, H.; Fahmi, A.; Abdur-Rahman, M. Induction, purification and molecular characterization of sulfhydryl oxidase from an Egyptian isolates of Aspergillus niger (2012), Appl. Biochem. Microbiol., 48, 290-294.
Organisms: Aspergillus niger, Aspergillus niger AUMC 4947
Substrates and products: 2 glutathione + O2 -> glutathione disulfide + H2O2 [Aspergillus niger, Aspergillus niger AUMC 4947]
Metals and ions: MgSO4 (in the absence of MgSO4 in the growth medium, growth is weak and no enzyme activity detected. Highest activity at 0.1% MgSO4 in the medium) [Aspergillus niger]
Activators (+): L-Cys (fungus is not able to use L-Cys as sulfur source instead of sulfate. Presence of L-Cys induces production of an excessive amount of both intracellular and extracellular enzyme) [Aspergillus niger]; MgSO4 (in the absence of MgSO4 in the growth medium, growth is weak and no enzyme activity detected. Highest activity at 0.1% MgSO4 in the medium) [Aspergillus niger]
KM: 6.7 mM for glutathione (pH 5.5, 25°C) [Aspergillus niger]
Localisation: extracellular (both intra- and extracellular) [Aspergillus niger]; intracellular (both intra- and extracellular) [Aspergillus niger]
Subunits: dimer (1 * 50000 plus 1 * 55000, SDS-PAGE) [Aspergillus niger]
Molecular weight: 50000 Da (1 * 50000 plus 1 * 55000, SDS-PAGE) [Aspergillus niger]; 55000 Da (1 * 50000 plus 1 * 55000, SDS-PAGE) [Aspergillus niger]
pH optimum: 5.5 [Aspergillus niger]
Temperature optimum: 60 °C [Aspergillus niger]

Faccio, G.; Kruus, K.; Buchert, J.; Saloheimo, M. Production and characterisation of AoSOX2 from Aspergillus oryzae, a novel flavin-dependent sulfhydryl oxidase with good pH and temperature stability (2011), Appl. Microbiol. Biotechnol., 90, 941-949.
Organisms: Aspergillus oryzae, Aspergillus oryzae ATCC 42149
Protein: AO090020000257 (Q2U4P3) [Aspergillus oryzae, Aspergillus oryzae ATCC 42149]
Substrates and products: 2 2-mercaptoethanol + O2 -> (ethyldisulfanyl)ethane + H2O2 [Aspergillus oryzae, Aspergillus oryzae ATCC 42149]; 2 D-Cys + O2 -> D-cystine + H2O2 [Aspergillus oryzae, Aspergillus oryzae ATCC 42149]; 2 dithiothreitol + O2 -> dithiothreitol disulfide + H2O2 [Aspergillus oryzae, Aspergillus oryzae ATCC 42149]; 2 glutathione + O2 -> glutathione disulfide + H2O2 [Aspergillus oryzae, Aspergillus oryzae ATCC 42149]; 2 L-Cys + O2 -> L-cystine + H2O2 [Aspergillus oryzae, Aspergillus oryzae ATCC 42149]
Cofactors: FAD [Aspergillus oryzae]
Metals and ions: Zn2+ (1 mM, 95% loss of activity) [Aspergillus oryzae]
Inhibitors (-): MgSO4 (1 mM, 55% residual activity) [Aspergillus oryzae]; Na2SO4 (1 mM, 66% residual activity) [Aspergillus oryzae]; sodium dodecylsulfate (1 mM, 57% residual activity) [Aspergillus oryzae]; ZnSO4 (1 mM, 95% loss of activity) [Aspergillus oryzae]
KM: 0.9 mM for L-Cys (pH 7.5, 20°C) [Aspergillus oryzae]; 3.7 mM for glutathione (pH 7.5, 20°C) [Aspergillus oryzae]; 4.9 mM for dithiothreitol (pH 7.5, 20°C) [Aspergillus oryzae]; 7.9 mM for 2-mercaptoethanol (pH 7.5, 20°C) [Aspergillus oryzae]; 13.1 mM for D-Cys (pH 7.5, 20°C) [Aspergillus oryzae]
kcat: 6800 s-1 for L-Cys (pH 7.5, 20°C) [Aspergillus oryzae]; 55400 s-1 for 2-mercaptoethanol (pH 7.5, 20°C) [Aspergillus oryzae]; 78600 s-1 for D-Cys (pH 7.5, 20°C) [Aspergillus oryzae]; 97500 s-1 for glutathione (pH 7.5, 20°C) [Aspergillus oryzae]; 337800 s-1 for dithiothreitol (pH 7.5, 20°C) [Aspergillus oryzae]
kcat/KM: 5980 mM-1 s-1 for D-Cys (pH 7.5, 20°C) [Aspergillus oryzae]; 7000 mM-1 s-1 for 2-mercaptoethanol (pH 7.5, 20°C) [Aspergillus oryzae]; 7600 mM-1 s-1 for L-Cys (pH 7.5, 20°C) [Aspergillus oryzae]; 26500 mM-1 s-1 for glutathione (pH 7.5, 20°C) [Aspergillus oryzae]; 69230 mM-1 s-1 for dithiothreitol (pH 7.5, 20°C) [Aspergillus oryzae]
Post-translational modification: proteolytic modification (sequence contains a signal peptide of 23 amino acids) [Aspergillus oryzae]
Subunits: dimer (2 * 42412, MALDI-TOF, mature protein, 2 * 45000, SDS-PAGE) [Aspergillus oryzae]
Molecular weight: 42412 Da (2 * 42412, MALDI-TOF, mature protein, 2 * 45000, SDS-PAGE) [Aspergillus oryzae]; 45000 Da (2 * 42412, MALDI-TOF, mature protein, 2 * 45000, SDS-PAGE) [Aspergillus oryzae]; 78000 Da (gel filtration) [Aspergillus oryzae]
pH optimum: 8 [Aspergillus oryzae]
pH range: 5-8.5 (more than 80% of maximum activity) [Aspergillus oryzae]
Thermal stability: 50 °C (24 h, 42% residual activity) [Aspergillus oryzae]; 60 °C (1 h, 68% residual activity) [Aspergillus oryzae]; 75 °C (melting temperature) [Aspergillus oryzae]
Cloning: expression in Trichoderma reesei [Aspergillus oryzae]
Names used: Sox2 [Aspergillus oryzae]

Nivala, O.; Mattinen, M.; Faccio, G.; Buchert, J.; Kruus, K. Discovery of novel secreted fungal sulfhydryl oxidases with a plate test screen (2013), Appl. Microbiol. Biotechnol., 97, 9429-9437.
Organisms: Aspergillus tubingensis, Fungi
Substrates and products: 2 glutathione + O2 -> glutathione disulfide + H2O2 [Aspergillus tubingensis]
pH optimum: 6.5 [Aspergillus tubingensis]
Thermal stability: 30-60 °C (enzyme retains more than 80% of the initial activity with glutathione after 24 h incubation at 30-60°C) [Aspergillus tubingensis]; 70 °C (24 h, 15% resiudal activity) [Aspergillus tubingensis]
Application: analysis (development of a fast and reliable qualitative plate test for screening secreted fungal sulfhydryl oxidases. Screening is based on the Ellman's reagent, i.e. 5,5'-dithiobis(2-nitrobenzoic acid)) [Aspergillus tubingensis]; analysis (development of a fast and reliable qualitative plate test for screening secreted fungal sulfhydryl oxidases. Screening is based on the Ellman's reagent, i.e. 5,5'-dithiobis(2-nitrobenzoic acid). Enzymes could be identified in Aspergillus tubingensis, Chaetomium globusum, Melanocarpus albomyces, Penicillium aurantiogriseum, Penicillium funiculosum, Coniophora puteana and Trametes hirsuta) [Fungi]

Kodali, V.K.; Thorpe, C. Quiescin sulfhydryl oxidase from Trypanosoma brucei: catalytic activity and mechanism of a QSOX family member with a single thioredoxin domain (2010), Biochemistry, 49, 2075-2085.
Organisms: Trypanosoma brucei
Protein: Tb06.28P18.860;Tb927.6.1850 (Q585M6)
Substrates and products: 2 dithiothreitol + O2 -> dithiothreitol disulfide + H2O2; 2 glutathione + O2 -> glutathione disulfide + H2O2; unfolded reduced proteins are more than 200fold more effective substrates on a per-thiol basis than glutathione, and some 10fold better than the parasite bis-glutathione analog, trypanothione. The CxxC motif in the single Trx domain is crucial for efficient catalysis of the oxidation of both reduced RNase and the model substrate dithiothreitol. The proximal disulfide CIII-CIV, which interacts with the flavin, is catalytically crucial. Turnover is limited by an internal redox step leading to 2-electron reduction of the FAD cofactor; rRNaseA + O2 -> ? + H2O2
Cofactors: FAD (turnover is limited by an internal redox step leading to 2-electron reduction of the FAD cofactor)
KM: 0.086 mM for dithiothreitol (pH 7.5, 37°C); 0.36 mM for rRNaseA (pH 7.5, 37°C)
kcat: 22 s-1 for rRNaseA (pH 7.5, 37°C); 45 s-1 for dithiothreitol (pH 7.5, 37°C)
kcat/KM: 2.3 mM-1 s-1 for glutathione (pH 7.5, 37°C); 180 mM-1 s-1 for rRNaseA (pH 7.5, 37°C); 230 mM-1 s-1 for dithiothreitol (pH 7.5, 37°C)
Localisation: membrane (type I membrane protein)
Variants: C69S (about 5% of wild-type activity with substrate dithiothreitol, 0.5% with substrate rRNase); C72S (about 5% of wild-type activity with substrate dithiothreitol, 0.5% with substrate rRNase); replacement of either cysteine of the proximal disulfide, i.e. CIII or CIV with serine essentially abolishes activity both towards dithiothreitol and rRNase. Mutations of the terminal CxxC disulfide do not show significant loss of activity towards dithiothreitol or rRNase, the visible spectra of both CVS and CVIS mutants are comparable to that of the wild-type protein
Subunits: monomer (1 * 54000, SDS-PAGE)
Molecular weight: 54000 Da (PAGE); 54300 Da (analytical ultracentrifugation)
pH optimum: 7
Storage: -20°C, 50 mM potassium phosphate buffer containing 1 mM EDTA, pH 7.5, stable for at least 1 year; 4°C, 50 mM potassium phosphate buffer containing 1 mM EDTA, pH 7.5, stable for at least 6 months
Cloning: expression in Escherichia coli
Names used: QSOX; quiescin sulfhydryl oxidase

Faccio, G.; Kruus, K.; Buchert, J.; Saloheimo, M. Secreted fungal sulfhydryl oxidases: Sequence analysis and characterisation of a representative flavin-dependent enzyme from Aspergillus oryzae (2010), BMC Biochem., 11, 31.
Organisms: Aspergillus oryzae, Aspergillus oryzae ATCC 42149
Protein: AO090102000564 (Q2UA33) [Aspergillus oryzae, Aspergillus oryzae ATCC 42149]
Substrates and products: 2 2-mercaptoethanol + O2 -> (ethyldisulfanyl)ethane + H2O2 [Aspergillus oryzae, Aspergillus oryzae ATCC 42149]; 2 D-Cys + O2 -> D-cystine + H2O2 [Aspergillus oryzae, Aspergillus oryzae ATCC 42149]; 2 dithiothreitol + O2 -> dithiothreitol disulfide + H2O2 [Aspergillus oryzae, Aspergillus oryzae ATCC 42149]; 2 glutathione + O2 -> glutathione disulfide + H2O2 [Aspergillus oryzae, Aspergillus oryzae ATCC 42149]; 2 L-Cys + O2 -> L-cystine + H2O2 [Aspergillus oryzae, Aspergillus oryzae ATCC 42149]
Inhibitors (-): KI (1 mM, 65% residual activity) [Aspergillus oryzae]; MgSO4 (1 mM, 55% residual activity) [Aspergillus oryzae]; Na2SO4 (1 mM, 61% residual activity) [Aspergillus oryzae]; sodium dodecylsulfate (1 mM, 58% residual activity) [Aspergillus oryzae]; Urea (1 mM, 80% residual activity) [Aspergillus oryzae]; ZnSO4 (1 mM, complete inhibition) [Aspergillus oryzae]
KM: 1.55 mM for D-Cys (pH 7.5, 20°C) [Aspergillus oryzae]; 2.41 mM for dithiothreitol (pH 7.5, 20°C) [Aspergillus oryzae]; 2.78 mM for glutathione (pH 7.5, 20°C) [Aspergillus oryzae]; 6.11 mM for L-Cys (pH 7.5, 20°C) [Aspergillus oryzae]; 9.73 mM for 2-mercaptoethanol (pH 7.5, 20°C) [Aspergillus oryzae]
kcat: 50-100 s-1 for 2-mercaptoethanol (pH 7.5, 20°C) [Aspergillus oryzae]; 5950 s-1 for D-Cys (pH 7.5, 20°C) [Aspergillus oryzae]; 52300 s-1 for L-Cys (pH 7.5, 20°C) [Aspergillus oryzae]; 309000 s-1 for dithiothreitol (pH 7.5, 20°C) [Aspergillus oryzae]; 3600000 s-1 for glutathione (pH 7.5, 20°C) [Aspergillus oryzae]
kcat/KM: 3840 mM-1 s-1 for D-Cys (pH 7.5, 20°C) [Aspergillus oryzae]; 8560 mM-1 s-1 for L-Cys (pH 7.5, 20°C) [Aspergillus oryzae]; 128000 mM-1 s-1 for dithiothreitol (pH 7.5, 20°C) [Aspergillus oryzae]; 515000 mM-1 s-1 for 2-mercaptoethanol (pH 7.5, 20°C) [Aspergillus oryzae]; 1290000 mM-1 s-1 for glutathione (pH 7.5, 20°C) [Aspergillus oryzae]
Post-translational modification: glycoprotein (sequence contains six potential N-glycosylation site. Deglycosylation reduces the molecluar mass to 40000 Da) [Aspergillus oryzae]
Subunits: x * 45000, SDS-PAGE, x * 43959, mass spectrometry [Aspergillus oryzae]
Molecular weight: 43959 Da (x * 45000, SDS-PAGE, x * 43959, mass spectrometry) [Aspergillus oryzae]; 45000 Da (x * 45000, SDS-PAGE, x * 43959, mass spectrometry) [Aspergillus oryzae]
pH optimum: 8 [Aspergillus oryzae]
pH stability: 4-8 (24 h, more than 80% of initial activity) [Aspergillus oryzae]
Thermal stability: 40 °C (24 h, more than 70% of initial activity) [Aspergillus oryzae]; 50 °C (1 h, 40% of initial activity) [Aspergillus oryzae]; 57 °C (melting tepmerature) [Aspergillus oryzae]
Cloning: expression in Trichoderma reesei [Aspergillus oryzae]
Purification: recombinant protein [Aspergillus oryzae]
Names used: Sox1 [Aspergillus oryzae]

Chin, K.T.; Kang, G.; Qu, J.; Gardner, L.B.; Coetzee, W.A.; Zito, E.; Fishman, G.I.; Ron, D. The sarcoplasmic reticulum luminal thiol oxidase ERO1 regulates cardiomyocyte excitation-coupled calcium release and response to hemodynamic load (2011), FASEB J., 25, 2583-2591.
Organisms: Mus musculus
Source tissue: fibroblast embroynic fibroblast

Alon, A.; Heckler, E.J.; Thorpe, C.; Fass, D. QSOX contains a pseudo-dimer of functional and degenerate sulfhydryl oxidase domains (2010), FEBS Lett., 584, 1521-1525.
Organisms: Homo sapiens
Protein: QSOX1 (O00391)
Cofactors: FAD
Crystal structure: partial QSOX1 crystal structure reveals a single-chain pseudo-dimer mimicking the quaternary structure of Erv family enzymes. One pseudo-dimer subunit has lost its cofactor and catalytic activity
Cloning: expression in Escherichia coli
Names used: QSOX; quiescin sulfhydryl oxidase

Limor-Waisberg, K.; Alon, A.; Mehlman, T.; Fass, D. Phylogenetics and enzymology of plant quiescin sulfhydryl oxidase (2012), FEBS Lett., 586, 4119-4125.
Organisms: Arabidopsis thaliana
Protein: QSOX1 (Q8W4J3) (isoform Qsox1)
Substrates and products: dithiothreitol + O2 -> ? + H2O2
Cofactors: flavin (enzyme shows a typical flavin absorbance spectrum, with a maximum at 456 nm)
Variants: C72A/C75A (activity indistinguishable from wild-type. Contrary to wild-type, mutant is not modified by maleimide-functionalized polyethylene glycol in presence of dithiothreitol); recombinant enzyme does not apparently transfer electrons from its Trx domain to its Erv domain to accomplish rapid oxidation of highly reducing model dithiol substrates, and the measured sulfhydryl oxidase activity reflects the activity of the Erv domain alone, limited by a high KM for dithiothreitol and likely other thiol substrates
Subunits: x * 47000, SDS-PAGE
Molecular weight: 47000 Da (x * 47000, SDS-PAGE)
Cloning: expression in Escherichia coli
Names used: QSOx1

Harvey, A.R.; Ward, M.; Archer, D.B. Identification and characterisation of eroA and ervA, encoding two putative thiol oxidases from Aspergillus niger (2010), Gene, 461, 32-41.
Organisms: Aspergillus niger, Aspergillus niger N402
Function: physiological function (enzyme gene eroA gene is essential for viability. It is able to complement the ERO1 function in the Saccharomyces cerevisiae ero1-1 mutant) [Aspergillus niger]; physiological function (isoform ErvA gene ervA does not have an obvious role in the secretion of native proteins, including glucoamylase. It is able to complement the ERO1 function in the Saccharomyces cerevisiae ero1-1 mutant) [Aspergillus niger]
Expression: isoform ErvA is slightly downregulated in response to dithiothreitol stress yet up-regulated in response to expression of a heterologous protein [Aspergillus niger]; up-regulated (isoform EroA is transcriptionally up-regulated in response to endoplasmic reticulum stress) [Aspergillus niger]
Localisation: endoplasmic reticulum (isoform EroA is retained in the ER lumen by a C-terminal retention motif) [Aspergillus niger]

Guo, P.C.; Ma, J.D.; Jiang, Y.L.; Wang, S.J.; Bao, Z.Z.; Yu, X.J.; Chen, Y.; Zhou, C.Z. Structure of yeast sulfhydryl oxidase erv1 reveals electron transfer of the disulfide relay system in the mitochondrial intermembrane space (2012), J. Biol. Chem., 287, 34961-34969.
Organisms: Saccharomyces cerevisiae
Protein: ERV1 (P27882)
Crystal structure: crystal structures at 2.0 A resolution of the C-terminal domain and at 3.0 A resolution of a C30S/C133S double mutant. The C-terminal domain exists as a homodimer, with each subunit consisting of a conserved four-helix bundle that accommodates the isoalloxazine ring of FAD and an additional single-turn helix. The N-terminal domain is an amphipathic helix flanked by two flexible loops. This structure also represents an intermediate state of electron transfer from the N-terminal domain to the C-terminal domain of another subunit. The four-helix bundle of the C-terminal domain forms a wide platform for the electron donor N-terminal domain. Moreover,the amphipathic helix close to the shuttle redox enter may be critical for the recognition of Mia40, the upstream electron donor
Names used: Erv1; mitochondrial FAD-linked sulfhydryl oxidase ERV1

Hakim, M.; Mandelbaum, A.; Fass, D. Structure of a baculovirus sulfhydryl oxidase, a highly divergent member of the erv flavoenzyme family (2011), J. Virol., 85, 9406-9413.
Organisms: Autographa californica multiple nucleopolyhedrovirus
Protein: P33 (P41480)
Subunits: dimer (2 * 33000, calculated and crystallization data)
Molecular weight: 33000 Da (2 * 33000, calculated and crystallization data)
Crystal structure: crystal structure to 0.98 A resolution shows a configuration of the active-site cysteine residues and bound cofactor similar to that observed in other Erv sulfhydryl oxidases. Protein has a complex quaternary structural arrangement comprising a dimer of pseudodimers with a striking 40-degree kink in the interface helix between subunits
Names used: Ac92

Sztolsztener, M.E.; Brewinska, A.; Guiard, B.; Chacinska, A. Disulfide bond formation: sulfhydryl oxidase ALR controls mitochondrial biogenesis of human MIA40 (2013), Traffic, 14, 309-320.
Organisms: Homo sapiens
Protein: GFER (P55789)
Function: physiological function (protein Alr is able to substitute for the function of Saccharomyces cerevisiae Erv1. Alr is required for mitochondrial biogenesis of human Mia40, which is responsible for the import and oxidative folding of proteins destined for the intermembrane space of mitochondria. The defective accumulation of human Mia40 in mitochondria in a recently identified disease that is caused by amino acid exchange in Alr)
Localisation: mitochondrion (protein Alr is required for mitochondrial biogenesis of human Mia40, which is responsible for the import and oxidative folding of proteins destined for the intermembrane space of mitochondria)
Variants: R194H (mutation isolated from a rare autosomal recessive myopathy connected with the development of cataract and respiratory-chain deficiency. In a Saccharomyces cerevisiae model, under restrictive conditions, the presence of the mutant form of human ALR, R194H, impairs the accumulation of human Mia40 and other mitochondrial intermembrane space proteins)
Application: medicine (mutation R194H has been isolated from a rare autosomal recessive myopathy connected with the development of cataract and respiratory-chain deficiency. In a Saccharomyces cerevisiae model, under restrictive conditions, the presence of the mutant form of human ALR, R194H, impairs the accumulation of human Mia40 and other mitochondrial intermembrane space proteins)
Names used: ALR; Erv1; FAD-linked sulfhydryl oxidase ALR

Zhan, Y.A.; Abskharon, R.; Li, Y.; Yuan, J.; Zeng, L.; Dang, J.; Martinez, M.C.; Wang, Z.; Mikol, J.; Lehmann, S.; Bu, S.; Steyaert, J.; Cui, L.; Petersen, R.B.; Kong, Q.; Wang, G.X.; Wohlkonig, A.; Zou, W.Q. Quiescin-sulfhydryl oxidase inhibits prion formation in vitro (2016), Aging, 8, 3419-3429 .
Organisms: Homo sapiens
Natural substrates and products: quiescin-sulfhydryl oxidase (QSOX) catalyzes the facile direct introduction of disulfide bonds into unfolded, reduced proteins with the reduction of molecular oxygen to generate hydrogen peroxide. Enzyme QSOX preferentially binds the scrapie isoform prion PrPSc from prion-infected human brains, but not PrPC from uninfected brains, the affinity of QSOX for monomer is significantly lower than that for octamer. QSOX exhibits much lower affinity for N-terminally truncated murine prion protein (PrP89-230) than for the full-length murine prion protein (PrP23-231), suggesting that the N-terminal region of prion protein is critical for the interaction of prion protein with QSOX
KM: binding kinetics of immobilized QSOX to various PrP prion proteins
Function: evolution (enzyme QSOX is an evolutionarily conserved protein present in organisms ranging from the smallest free-living eukaryotes to humans); physiological function (quiescin-sulfhydryl oxidase (QSOX) plays a role in protein folding by introducing disulfides into unfolded reduced proteins. Quiescin-sulfhydryl oxidase inhibits formation of prions, infectious glycoproteins that cause a group of fatal transmissible diseases in animals and humans, in vitro. QSOX inhibits human prion propagation in protein misfolding cyclic amplification reactions and murine prion propagation in scrapie-infected neuroblastoma cells. Enzyme QSOX preferentially binds the scrapie isoform prion PrPSc from prion-infected human brains, but not PrPC from uninfected brains)
Source tissue: brain; ScN2a cell; seminal vesicle
Application: medicine (te enzyme might be useful in therapeutic strategies for treating prion diseases)
Names used: QSOX; Quiescin-sulfhydryl oxidase

Alibardi, L. Ultrastructural localization of hair keratins, high sulfur keratin-associated proteins and sulfhydryl oxidase in the human hair (2017), Anat. Sci. Int., 92, 248-261 .
Organisms: Homo sapiens
Protein: QSOX2 (Q6ZRP7)
Localisation: extracellular
Source tissue: hair (immunohistochemic enzyme localization study in hair follicles and keratine structures in the human hair, overview)
Names used: QSOX2; sulfhydryl oxidase

Schaefer-Ramadan, S.; Gannon, S.A.; Thorpe, C. Human augmenter of liver regeneration probing the catalytic mechanism of a flavin-dependent sulfhydryl oxidase (2013), Biochemistry, 52, 8323-8332 .
Organisms: Homo sapiens
Reaction and mechanism: 2 R'C(R)SH + O2 = R'C(R)S-S(R)CR' + H2O2 (catalytic mechanism model using DTT and O2, overview. Stabilization of mixed disulfide intermediates in enzyme sfALR)
Natural substrates and products: 2 R'C(R)SH + O2 -> R'C(R)S-S(R)CR' + H2O2 (the enzyme catalyze the oxidation of thiol substrates with the reduction of molecular oxygen to hydrogen peroxide); nuclear sfALR interacts with the Jun activation-domain binding protein (JAB1) mediating the interaction between ALR and activator protein-1 (AP-1) via the phosphorylation of c-Jun
Substrates and products: catalytic mechanism of the short, cytokine, form of augmenter of liver regeneration (sfALR) using model thiol substrates of the enzyme. While 2-mercaptoethanol is a very poor substrate of enzyme sfALR, it rapidly generates a mixed disulfide intermediate allowing the thiolate of C145 to form a strong charge-transfer complex with the flavin. Glutathione is unable to form charge-transfer complexes and is no substrate of the oxidase
Cofactors: FAD (at a diminutive FAD binding domain, the isoalloxazine ring of the flavin prosthetic group is bound at the mouth of a 4-helix bundle in each subunit with a 5th small helix adjacent to the adenine moiety of FAD. A proximal redox-active disulfide is located adjacent to the C4a position of the isoalloxazine ring)
Inhibitors (-): DTT (rapid reaction studies show that dithiothreitol generates a transient mixed disulfide intermediate with sfALR signaled by a weak charge-transfer interaction between the thiolate of C145 and the oxidized flavin, reducing the transfer of reducing equivalents and reoxidation of the reduced flavin by molecular oxygen)
KM: pre-steady state kinetics and stopped-flow measurements of sfALR using DTT to slow down the reaction velocity
Function: evolution (augmenter of liver regeneration is a member of the ERV family of small flavin-dependent sulfhydryl oxidases that contain a redox-active CxxC disulfide bond in redox communication with the isoalloxazine ring of bound FAD); malfunction (substitution of the intervening E143 and E144 dipeptide by the charge-reversed KK dipeptide shows minimal effect on the redox potential); E143 and E144 are active site residues in the CxxC motif; physiological function (the inability of the relatively bulky glutathione to attain the in-line geometry required for efficient disulfide exchange in sfALR may be physiologically important in preventing the oxidase from catalyzing the potentially harmful oxidation of intracellular glutathione. sfALR protects against hydrogen peroxide and radiation-induced apoptosis)
Localisation: cytosol; extracellular; nucleus
Source tissue: liver
Variants: E143K/E144K (site-directed mutagenesis, substitution of the intervening E143 and E144 dipeptide by the charge-reversed KK dipeptide shows minimal effect on the redox potential)
Subunits: homodimer
pH optimum: 7.5 (assay at)
Temperature optimum: 25 °C (assay at)
Names used: augmenter of liver regeneration; flavin-dependent sulfhydryl oxidase; sfALR

Limor-Waisberg, K.; Ben-Dor, S.; Fass, D. Diversification of quiescin sulfhydryl oxidase in a preserved framework for redox relay (2013), BMC Evol. Biol., 13, 70 .
Organisms: Apis mellifera, Arabidopsis thaliana, Branchiostoma floridae, Coccomyxa subellipsoidea, Coccomyxa subellipsoidea c-169, Danio rerio, Daphnia pulex, Drosophila melanogaster, Gallus gallus, Homo sapiens, Ixodes scapularis, Micromonas pusilla, Mus musculus, Perkinsus marinus, Selaginella moellendorffii, Trichoplax adhaerens, Trypanosoma brucei, Xenopus tropicalis
Protein: LOC725287 (A0A7M7FYF7) [Apis mellifera]; QSOX1 (Q8W4J3), QSOX2 (Q9ZU40) [Arabidopsis thaliana]; C3ZHZ6 [Branchiostoma floridae]; COCSUDRAFT_49169 (I0YJW9) [Coccomyxa subellipsoidea, Coccomyxa subellipsoidea c-169]; qsox1 (B0UXN0), qsox2 (F1QJL3) [Danio rerio]; DAPPUDRAFT_300675 (E9HEH3) [Daphnia pulex]; Alr (C0PVB3), Qsox1 (Q7JQR3), Qsox2 (Q9VD61), Qsox3 (Q9VD62) [Drosophila melanogaster]; F1P458, QSOX1 (Q8JGM4) [Gallus gallus]; QSOX1 (O00391), QSOX2 (Q6ZRP7) [Homo sapiens]; B7PLS2 [Ixodes scapularis]; MICPUCDRAFT_38131 (C1MIM3) [Micromonas pusilla]; Qsox2 (Q3TMX7), Qsox1 (Q8BND5) [Mus musculus]; SELMODRAFT_187774 (D8TF00) [Selaginella moellendorffii]; TRIADDRAFT_53524 (B3RPG3) [Trichoplax adhaerens]; Q25B82 [Trypanosoma brucei]; LOC613045 (Q501L2) [Xenopus tropicalis]
Reaction and mechanism: 2 R'C(R)SH + O2 = R'C(R)S-S(R)CR' + H2O2 (electron transfer pathway through QSOX domains, overview. Two electrons are accepted from the substrate by the CXXC motif of the QSOX Trx1 domain, within the oxidoreductase module of QSOX. From the Trx1 domain, the electrons are transferred to the sulfhydryl oxidase module of the QSOX enzyme, first to the CXXC motif of the Erv domain, then to the FAD cofactor. Ultimately, the two electrons are transferred to molecular oxygen, the terminal electron acceptor) [Perkinsus marinus, Mus musculus, Homo sapiens, Arabidopsis thaliana, Gallus gallus, Xenopus tropicalis, Danio rerio, Branchiostoma floridae, Trichoplax adhaerens, Ixodes scapularis, Daphnia pulex, Apis mellifera, Drosophila melanogaster, Trypanosoma brucei, Micromonas pusilla, Coccomyxa subellipsoidea, Selaginella moellendorffii]
Function: evolution (evolutionary and phylogenetic analysis analysis of QSOX, detailed overview. QSOX CXXC motifs display on the neighbor-joining phylogenetic tree. The psiErv/Erv module, strongly characteristic of QSOX, contrasts with a Trx module only weakly differentiated from PDI family domains. QSOX redox-active motifs differ between Metazoa and Viridiplantae and show enhanced diversity among paralogues. Conservation at the Trx-Erv domain interface suggests a conserved electron transfer mechanism. Intron positions do not reveal a common imprint between Viridiplantae and Metazoa) [Perkinsus marinus, Mus musculus, Homo sapiens, Arabidopsis thaliana, Gallus gallus, Xenopus tropicalis, Danio rerio, Branchiostoma floridae, Trichoplax adhaerens, Ixodes scapularis, Daphnia pulex, Apis mellifera, Drosophila melanogaster, Trypanosoma brucei, Micromonas pusilla, Coccomyxa subellipsoidea, Selaginella moellendorffii]
Subunits: enzyme QSOX is defined by the presence of both a Trx domain and an Erv domain. QSOX secondary structure comparisons, overview [Perkinsus marinus, Mus musculus, Homo sapiens, Arabidopsis thaliana, Gallus gallus, Xenopus tropicalis, Danio rerio, Branchiostoma floridae, Trichoplax adhaerens, Ixodes scapularis, Daphnia pulex, Apis mellifera, Drosophila melanogaster, Trypanosoma brucei, Micromonas pusilla, Coccomyxa subellipsoidea, Selaginella moellendorffii]
Cloning: gene QSOX, DNA and amino acid sequence comparisons and phylogenetic analysis [Branchiostoma floridae, Trichoplax adhaerens, Ixodes scapularis, Daphnia pulex, Apis mellifera, Drosophila melanogaster, Trypanosoma brucei, Micromonas pusilla, Coccomyxa subellipsoidea, Selaginella moellendorffii]; gene QSOX, isozyme QSOX1 has two splising variants 1a and 1b, DNA and amino acid sequence comparisons and phylogenetic analysis [Homo sapiens, Arabidopsis thaliana]; gene QSOX1, DNA and amino acid sequence comparisons and phylogenetic analysis [Perkinsus marinus, Mus musculus, Gallus gallus, Xenopus tropicalis, Danio rerio]; gene QSOX2, DNA and amino acid sequence comparisons and phylogenetic analysis [Perkinsus marinus, Homo sapiens, Mus musculus, Gallus gallus, Danio rerio, Arabidopsis thaliana]; gene QSOX3, DNA and amino acid sequence comparisons and phylogenetic analysis [Perkinsus marinus]
Names used: QSOX [Mus musculus, Homo sapiens, Arabidopsis thaliana, Gallus gallus, Xenopus tropicalis, Danio rerio, Branchiostoma floridae, Trichoplax adhaerens, Ixodes scapularis, Daphnia pulex, Apis mellifera, Drosophila melanogaster, Trypanosoma brucei, Micromonas pusilla, Coccomyxa subellipsoidea, Selaginella moellendorffii]; QSOx1 [Perkinsus marinus, Mus musculus, Homo sapiens, Arabidopsis thaliana, Gallus gallus, Xenopus tropicalis, Danio rerio, Ixodes scapularis]; QSOX2 [Perkinsus marinus, Homo sapiens, Mus musculus, Gallus gallus, Danio rerio, Arabidopsis thaliana]; QSOX3 [Perkinsus marinus]; SOX [Trypanosoma brucei]; sulfhydryl oxidase [Daphnia pulex]